# L-threonine-O-3-phosphate carboxy-lyase
KEGG reaction R06530

[Equation]
L-Threonine O-3-phosphate <=> D-1-Aminopropan-2-ol O-phosphate + CO2

[Compounds]
- CO2 (C00011, CO2)
- D-1-Aminopropan-2-ol O-phosphate (C04122, C3H10NO4P)
- L-Threonine O-3-phosphate (C12147, C4H10NO6P)

[Substrate-product pairs]
- D-1-Aminopropan-2-ol O-phosphate / L-Threonine O-3-phosphate (RC00517)

[Pathways]
- Porphyrin metabolism (map00860)
- Metabolic pathways (map01100)

[Enzymes]
- threonine-phosphate decarboxylase (EC 4.1.1.81)

[Orthologs]
- threonine-phosphate decarboxylase (cobD, K04720)

[Cross-references]
- RHEA: 11495
